Type: protein
Organism: Homo sapiens

Targets:
[this protein] up-regulates the quantity of 2'-deoxyguanosine (small molecule) by chemical modification. PMID 35063692
[this protein] up-regulates the quantity of 2'-deoxyinosine (small molecule) by chemical modification. PMID 35063692
[this protein] up-regulates the quantity of guanosine (small molecule) by chemical modification. PMID 35063692
[this protein] up-regulates the quantity of inosine (small molecule) by chemical modification. PMID 35063692
[this protein] down-regulates the quantity of 2-deoxy-D-ribofuranose 1-phosphate(2-) (small molecule) by chemical modification. PMID 35063692
[this protein] down-regulates the quantity of alpha-D-ribose 1-phosphate(2-) (small molecule) by chemical modification. PMID 35063692
[this protein] down-regulates the quantity of guanine (small molecule) by chemical modification. PMID 35063692
[this protein] down-regulates the quantity of hypoxanthine (small molecule) by chemical modification. PMID 35063692

Regulator: PNP
Identifier: P00491
Protein name: Purine nucleoside phosphorylase